Vasopressins
organism not stated, Comparative Toxicogenomics Database, MeSH D014667

Effects on cell and tissue processes:
- [Epinephrine co-treated with Dopamine co-treated with Norepinephrine co-treated with Vasopressins] results in increased regulation of blood pressure, in Cardiovascular System (PMID 16803915)
